stab1 (ZFIN:ZDB-GENE-050208-554)
Organism: Danio rerio
Type: Gene Ontology causal activity model

Annotated activities:
- stab1 acts causally upstream of or within positive regulation of lymphangiogenesis [mutant phenotype: PMID 23484014]